Gene cluster studied by experiment.
Organism: Lactobacillus acidophilus
Genome: CP000033.3, 1759462-1771472
Loci: LBA1724-LBA1737 (La1724-La1737)
Evidence: sequence homology analysis
PMID: 15671160

Genes in order:

LBA1724 (epsI), 1-1434 (-): transporter, TC 2.A.66.2.16
LBA1725 (epsJ), 1440-1952 (-)
LBA1726, 2151-2552 (-): signal transduction protein, Pyr_redox
LBA1727, 2549-3844 (-)
LBA1728, 3869-4909 (-): CAZyme, GT2_Glycos_transf_2 + GT2
LBA1729, 4906-5562 (-)
LBA1730, 5531-6052 (-)
LBA1731, 6065-6946 (-): CAZyme, GT2_Glycos_transf_2 + GT2
LBA1732 (epsF), 6963-7736 (-)
LBA1733 (epsE), 7745-8398 (-): transporter, TC 9.B.18.1.2
LBA1734 (epsD), 8488-9258 (-)
LBA1735 (epsC), 9261-10043 (-): transporter, TC 8.A.3.2.1
LBA1736 (epsB), 10059-10934 (-): transporter, TC 8.A.3.2.4
LBA1737 (epsA), 10956-12011 (-)

This is exopolysaccharide biosynthesis locus of Lactobacillus acidophilus (PUL0133).